BTB/POZ domain-containing protein KCTD3
KEGG ortholog K21915
Symbol: KCTD3

Functional classification:
  KEGG Orthology (KO) > Brite Hierarchies > Protein families: genetic information processing > Ubiquitin system
  Ubiquitin system > Ubiquitin ligases (E3) > Multi subunit type E3 > Cul3 complex > Adoptor and target recognizing subunit (BTB)

Genes in model organisms:
  Homo sapiens (human): KCTD3
  Mus musculus (house mouse): Kctd3
  Drosophila melanogaster (fruit fly): CG9467
  Caenorhabditis elegans (nematode): T23B12.6
  Rattus norvegicus (rat): Kctd3
  Danio rerio (zebrafish): kctd3

References:
  Cao-Ehlker X et al. Up-regulation of hyperpolarization-activated cyclic nucleotide-gated channel 3 (HCN3) by specific interaction with K+ channel tetramerization domain-containing protein 3 (KCTD3). J Biol Chem 288:7580-9 (2013) PMID:23382386
